One subsystem of Human-GEM, a genome-scale metabolic model of Homo sapiens: 4012 reactions and 533 genes (part 16 of 22).

reaction | equation | compartment | EC | gene rule | PMID
transport of gpi_sig (cytosol to extracellular) | gpi_sig [cytosol] <=> gpi_sig [extracellular] | several | - | - | -
transport of m3gacpail_prot heparan sulfate (endoplasmic reticulum to cytosol) | m3gacpail_prot heparan sulfate [endoplasmic reticulum] <=> m3gacpail_prot heparan sulfate [cytosol] | several | - | - | -
transport of m3gacpail_prot heparan sulfate (cytosol to extracellular) | m3gacpail_prot heparan sulfate [cytosol] <=> m3gacpail_prot heparan sulfate [extracellular] | several | - | - | -
transport of mem2emgacpail_prot heparan sulfate (endoplasmic reticulum to cytosol) | mem2emgacpail_prot heparan sulfate [endoplasmic reticulum] <=> mem2emgacpail_prot heparan sulfate [cytosol] | several | - | - | -
transport of mem2emgacpail_prot heparan sulfate (cytosol to extracellular) | mem2emgacpail_prot heparan sulfate [cytosol] <=> mem2emgacpail_prot heparan sulfate [extracellular] | several | - | - | -
transport of dem2emgacpail_prot heparan sulfate (endoplasmic reticulum to cytosol) | dem2emgacpail_prot heparan sulfate [endoplasmic reticulum] <=> dem2emgacpail_prot heparan sulfate [cytosol] | several | - | - | -
transport of dem2emgacpail_prot heparan sulfate (cytosol to extracellular) | dem2emgacpail_prot heparan sulfate [cytosol] <=> dem2emgacpail_prot heparan sulfate [extracellular] | several | - | - | -
transport of dgpi_prot heparan sulfate (endoplasmic reticulum to cytosol) | dgpi_prot heparan sulfate [endoplasmic reticulum] <=> dgpi_prot heparan sulfate [cytosol] | several | - | - | -
transport of dgpi_prot heparan sulfate (cytosol to extracellular) | dgpi_prot heparan sulfate [cytosol] <=> dgpi_prot heparan sulfate [extracellular] | several | - | - | -
transport of ethanolamine-phosphate (endoplasmic reticulum to cytosol) | ethanolamine-phosphate [endoplasmic reticulum] <=> ethanolamine-phosphate [cytosol] | several | - | - | -
Transport of Ethanolamine Phosphate | ethanolamine-phosphate [extracellular] <=> ethanolamine-phosphate [cytosol] | several | - | - | -
transport of deoxycholoyl-CoA (endoplasmic reticulum to cytosol) | deoxycholoyl-CoA [endoplasmic reticulum] <=> deoxycholoyl-CoA [cytosol] | several | - | - | -
transport of deoxycholoyl-CoA (cytosol to peroxisome) | deoxycholoyl-CoA [cytosol] <=> deoxycholoyl-CoA [peroxisome] | several | - | - | -
transport of phosphatidate-LD-PC pool (endoplasmic reticulum to cytosol) | phosphatidate-LD-PC pool [endoplasmic reticulum] => phosphatidate-LD-PC pool [cytosol] | several | - | - | -
transport of glycophosphatidylinositol-(GPI)-anchored-protein-precursor (endoplasmic reticulum to cytosol) | glycophosphatidylinositol-(GPI)-anchored-protein-precursor [endoplasmic reticulum] <=> glycophosphatidylinositol-(GPI)-anchored-protein-precursor [cytosol] | several | - | - | -
transport of glycophosphatidylinositol-(GPI)-anchored-protein-precursor (cytosol to extracellular) | glycophosphatidylinositol-(GPI)-anchored-protein-precursor [cytosol] <=> glycophosphatidylinositol-(GPI)-anchored-protein-precursor [extracellular] | several | - | - | -
exchange of NADP+ and NADPH (cytosol to nucleus) | NADP+ [cytosol] + NADPH [nucleus] <=> NADP+ [nucleus] + NADPH [cytosol] | several | - | - | -
10-Formyltetrahydrofolate Mitochondrial Transport via Diffusion | 10-formyl-THF [cytosol] <=> 10-formyl-THF [mitochondria] | several | - | - | 11375437
transport of 5-hydroxy-L-tryptophan (cytosol to extracellular) | 5-hydroxy-L-tryptophan [cytosol] <=> 5-hydroxy-L-tryptophan [extracellular] | several | - | - | -
Cholesterol Precursor Intracellular Transport | provitamin D3 [endoplasmic reticulum] <=> provitamin D3 [cytosol] | several | - | - | -
Transport of Cholesta-5, 7-Dien-3Beta-Ol, Active Transport | ATP [cytosol] + H2O [cytosol] + provitamin D3 [cytosol] => ADP [cytosol] + H+ [cytosol] + Pi [cytosol] + provitamin D3 [extracellular] | several | - | - | -
Transport of Cholesta-5, 7-Dien-3Beta-Ol, Diffusion | provitamin D3 [cytosol] <=> provitamin D3 [extracellular] | several | - | - | -
acetyl-CoA transport | acetyl-CoA [cytosol] <=> acetyl-CoA [endoplasmic reticulum] | several | - | SLC33A1 | -
Fatty Acid Intracellular Transport | (7Z,10Z,13Z,16Z)-docosatetraenoyl-CoA [cytosol] <=> (7Z,10Z,13Z,16Z)-docosatetraenoyl-CoA [peroxisome] | several | - | - | -
ATP-driven transport of adrenaline (cytosol to extracellular) | 3 adrenaline [cytosol] + 2 ATP [cytosol] + 2 H2O [cytosol] => 2 ADP [cytosol] + 3 adrenaline [extracellular] + 2 H+ [cytosol] + 2 Pi [cytosol] | several | - | SLC18A1 or SLC18A2 | -
V-Type ATPase, H+ Transporting, Lysosomal | 3 ATP [cytosol] + 7 H+ [cytosol] + 3 H2O [cytosol] => 3 ADP [cytosol] + 10 H+ [lysosome] + 3 Pi [cytosol] | several | 7.1.2.2 | ((ATP6AP1 and ATP6V0A4 and ATP6V0E1 and ATP6V0B and ATP6V0D2 and ATP6V0C) or (ATP6AP1 and ATP6V0E1 and ATP6V0B and ATP6V0D2 and ATP6V0A2 and ATP6V0C) or (ATP6AP1 and ATP6V0A4 and ATP6V0E1 and ATP6V0B and ATP6V0D1 and ATP6V0C) or (ATP6V0A1 and ATP6AP1 and ATP6V0E1 and ATP6V0B and ATP6V0D2 and ATP6V0C) or (ATP6V0A1 and ATP6AP1 and ATP6V0E1 and ATP6V0B and ATP6V0D1 and ATP6V0C) or (ATP6AP1 and TCIRG1 and ATP6V0E1 and ATP6V0B and ATP6V0D1 and ATP6V0C) or (ATP6AP1 and ATP6V0E1 and ATP6V0B and ATP6V0D1 and ATP6V0A2 and ATP6V0C) or (ATP6AP1 and TCIRG1 and ATP6V0E1 and ATP6V0B and ATP6V0D2 and ATP6V0C)) and ((ATP6V1H and ATP6V1D and ATP6V1A and ATP6V1F and ATP6V1G1 and ATP6V1B2 and ATP6V1C1 and ATP6V1E2) or (ATP6V1H and ATP6V1D and ATP6V1A and ATP6V1B1 and ATP6V1F and ATP6V1G1 and ATP6V1C1 and ATP6V1E2) or (ATP6V1H and ATP6V1D and ATP6V1A and ATP6V1F and ATP6V1G1 and ATP6V1C2 and ATP6V1B2 and ATP6V1E2) or (ATP6V1H and ATP6V1D and ATP6V1A and ATP6V1F and ATP6V1E1 and ATP6V1G1 and ATP6V1B2 and ATP6V1C1) or (ATP6V1H and ATP6V1D and ATP6V1A and ATP6V1B1 and ATP6V1F and ATP6V1E1 and ATP6V1G1 and ATP6V1C1) or (ATP6V1H and ATP6V1D and ATP6V1A and ATP6V1F and ATP6V1B2 and ATP6V1C1 and ATP6V1G2 and ATP6V1E2) or (ATP6V1H and ATP6V1D and ATP6V1A and ATP6V1F and ATP6V1C2 and ATP6V1B2 and ATP6V1G2 and ATP6V1E2) or (ATP6V1H and ATP6V1D and ATP6V1A and ATP6V1F and ATP6V1E1 and ATP6V1B2 and ATP6V1C1 and ATP6V1G2) or (ATP6V1H and ATP6V1D and ATP6V1A and ATP6V1B1 and ATP6V1F and ATP6V1E1 and ATP6V1G3 and ATP6V1C1) or (ATP6V1H and ATP6V1D and ATP6V1A and ATP6V1F and ATP6V1C2 and ATP6V1B2 and ATP6V1G3 and ATP6V1E2) or (ATP6V1H and ATP6V1D and ATP6V1A and ATP6V1B1 and ATP6V1F and ATP6V1E1 and ATP6V1C2 and ATP6V1G2) or (ATP6V1H and ATP6V1D and ATP6V1A and ATP6V1B1 and ATP6V1F and ATP6V1C2 and ATP6V1G2 and ATP6V1E2) or (ATP6V1H and ATP6V1D and ATP6V1A and ATP6V1B1 and ATP6V1F and ATP6V1E1 and ATP6V1C1 and ATP6V1G2) or (ATP6V1H and ATP6V1D and ATP6V1A and ATP6V1F and ATP6V1B2 and ATP6V1G3 and ATP6V1C1 and ATP6V1E2) or (ATP6V1H and ATP6V1D and ATP6V1A and ATP6V1F and ATP6V1E1 and ATP6V1B2 and ATP6V1G3 and ATP6V1C1) or (ATP6V1H and ATP6V1D and ATP6V1A and ATP6V1B1 and ATP6V1F and ATP6V1C1 and ATP6V1G2 and ATP6V1E2) or (ATP6V1H and ATP6V1D and ATP6V1A and ATP6V1B1 and ATP6V1F and ATP6V1G3 and ATP6V1C1 and ATP6V1E2) or (ATP6V1H and ATP6V1D and ATP6V1A and ATP6V1F and ATP6V1E1 and ATP6V1C2 and ATP6V1B2 and ATP6V1G3) or (ATP6V1H and ATP6V1D and ATP6V1A and ATP6V1F and ATP6V1E1 and ATP6V1C2 and ATP6V1B2 and ATP6V1G2) or (ATP6V1H and ATP6V1D and ATP6V1A and ATP6V1B1 and ATP6V1F and ATP6V1E1 and ATP6V1C2 and ATP6V1G3) or (ATP6V1H and ATP6V1D and ATP6V1A and ATP6V1B1 and ATP6V1F and ATP6V1C2 and ATP6V1G3 and ATP6V1E2) or (ATP6V1H and ATP6V1D and ATP6V1A and ATP6V1B1 and ATP6V1F and ATP6V1G1 and ATP6V1C2 and ATP6V1E2) or (ATP6V1H and ATP6V1D and ATP6V1A and ATP6V1B1 and ATP6V1F and ATP6V1E1 and ATP6V1G1 and ATP6V1C2) or (ATP6V1H and ATP6V1D and ATP6V1A and ATP6V1F and ATP6V1E1 and ATP6V1G1 and ATP6V1C2 and ATP6V1B2)) | 10224039, 12628346, 33065002
Beta-Tocopherol (Vit. E) Transport | Beta-Tocopherol [extracellular] => Beta-Tocopherol [cytosol] | several | - | - | -
Benzoate Transport (Diffusion) | benzoate [extracellular] <=> benzoate [cytosol] | several | - | - | -
Benzene Transporter, Endoplasmic Reticulum | benzoate [cytosol] <=> benzoate [endoplasmic reticulum] | several | - | - | -
Intracellular Transport of Benzoate | benzoate [cytosol] <=> benzoate [mitochondria] | several | - | - | -
Intracellular Transport | CDP-diacylglycerol-LD-PI pool [cytosol] <=> CDP-diacylglycerol-LD-PI pool [mitochondria] | several | - | - | -
Fatty Acid Intracellular Transport | (7Z,10Z,13Z,16Z,19Z)-docosapentaenoyl-CoA [cytosol] <=> (7Z,10Z,13Z,16Z,19Z)-docosapentaenoyl-CoA [peroxisome] | several | - | - | -
CO2 Nuclear Transport via Diffusion | CO2 [nucleus] <=> CO2 [cytosol] | several | - | - | -
Crmp Hs Transport | ceramide-1P pool [cytosol] <=> ceramide-1P pool [extracellular] | several | - | - | 15585321
Carnitine Transport Peroxisome to Mitochondria | 4,8-dimethylnonanoylcarnitine [peroxisome] <=> 4,8-dimethylnonanoylcarnitine [mitochondria] | several | - | - | 12814641, 15464416
Transport of Diacylglycerol, Endoplasmatic Reticulum | 1,2-diacylglycerol-LD-TAG pool [endoplasmic reticulum] => 1,2-diacylglycerol-LD-TAG pool [cytosol] | several | - | - | -
Dihydrofolate Reversible Mitochondrial Transport | dihydrofolate [cytosol] <=> dihydrofolate [mitochondria] | several | - | - | 11375437
Lipid, Flip-Flop Intracellular Transport | farnesyl-PP [peroxisome] <=> farnesyl-PP [cytosol] | several | - | - | 12840657
Transport of Farnesyl Diphosphate into the Endoplasmic Reticulum | farnesyl-PP [cytosol] <=> farnesyl-PP [endoplasmic reticulum] | several | - | - | -
Lipid, Flip-Flop Intracellular Transport | farnesyl-PP [peroxisome] <=> farnesyl-PP [endoplasmic reticulum] | several | - | - | 12121718, 12840657, 14713247
Blood Group Intracellular Transport | Ley Glycolipid [extracellular] <=> Ley Glycolipid [cytosol] | several | - | - | -
Blood Group Intracellular Transport | Ley Glycolipid [Golgi apparatus] <=> Ley Glycolipid [cytosol] | several | - | - | -
Transport of Guanosine-5'-Diphosphate | GDP [cytosol] <=> GDP [Golgi apparatus] | several | - | - | -
Secretion of L-Glycerate | (S)-Glycerate [cytosol] => (S)-Glycerate [extracellular] | several | - | - | 9604805
transport of trans-hexadec-2-enoyl-CoA | (2E)-hexadecenoyl-CoA [cytosol] <=> (2E)-hexadecenoyl-CoA [peroxisome] | several | - | - | -
hydroxymethylglutaryl-CoA reversible peroxisomal transport | HMG-CoA [cytosol] <=> HMG-CoA [peroxisome] | several | - | - | 14713247
4-Hydroxyretinoic Acid Transport, Nuclear | 4-hydroxy-all-trans-retinoate [cytosol] <=> 4-hydroxy-all-trans-retinoate [nucleus] | several | - | - | 1503811
H Transporter, Endoplasmic Reticulum | H+ [cytosol] <=> H+ [endoplasmic reticulum] | several | - | - | -
H Transporter, Peroxisome | H+ [cytosol] <=> H+ [peroxisome] | several | - | - | -
Hypoxanthine Faciliated Transport from Lysosome | hypoxanthine [lysosome] <=> hypoxanthine [cytosol] | several | - | SLC29A3 | 12838422, 15701636, 2925670
transport of hypoxanthine (cytosol to extracellular) | hypoxanthine [cytosol] <=> hypoxanthine [extracellular] | several | - | SLC29A2 | 12838422, 168203, 3728675, 8438778, 12006583, 14747464, 16595656, 17187757, 17279066, 6778226, 7479738, 7419607, 1260500
transport of hypoxanthine (cytosol to peroxisome) | hypoxanthine [cytosol] => hypoxanthine [peroxisome] | several | - | PXMP2 | 19352492
Transport of Inosine, Faciliated, Lysosomal | inosine [lysosome] <=> inosine [cytosol] | several | - | SLC29A3 | 12838422, 15701636, 2925670
transport of adenosine (cytosol to extracellular) and inosine (extracellular to cytosol) | adenosine [cytosol] + inosine [extracellular] <=> adenosine [extracellular] + inosine [cytosol] | several | - | - | 1550832, 8438778
transport of adenosine (extracellular to cytosol) | adenosine [extracellular] + Na+ [extracellular] => adenosine [cytosol] + Na+ [cytosol] | several | - | SLC28A2 or SLC28A1 or SLC28A3 | 12856181, 10772724
transport of adenosine (cytosol to extracellular) | adenosine [cytosol] <=> adenosine [extracellular] | several | - | SLC29A1 or SLC29A4 or SLC29A2 | 12838422, 12006583, 14747464, 16595656, 17187757, 17279066, 7479738
transport of adenosine (extracellular to cytosol) | adenosine [extracellular] + 2 Na+ [extracellular] => adenosine [cytosol] + 2 Na+ [cytosol] | several | - | SLC28A3 | 12856181
transport of adenosine (cytosol to mitochondria) | adenosine [cytosol] <=> adenosine [mitochondria] | several | - | SLC29A1 | 12838422, 12006583, 14747464, 16595656, 17187757, 17279066, 7479738
transport of adenosine (cytosol to lysosome) | adenosine [cytosol] <=> adenosine [lysosome] | several | - | SLC29A3 | -
Adenosine Transport Cnt3 | adenosine [extracellular] + H+ [extracellular] <=> adenosine [cytosol] + H+ [cytosol] | several | - | SLC29A4 or SLC28A3 | -
transport of inosine (cytosol to extracellular) | inosine [cytosol] <=> inosine [extracellular] | several | - | SLC29A1 or SLC29A2 | 12838422, 12006583, 14747464, 16595656, 17187757, 17279066, 7479738
transport of inosine (extracellular to cytosol) | inosine [extracellular] + Na+ [extracellular] => inosine [cytosol] + Na+ [cytosol] | several | - | SLC28A2 or SLC28A3 | 12856181, 10772724
transport of inosine (cytosol to mitochondria) | inosine [cytosol] <=> inosine [mitochondria] | several | - | SLC29A1 | -
Inosine Transport in via Proton Symport, Reversible | H+ [extracellular] + inosine [extracellular] <=> H+ [cytosol] + inosine [cytosol] | several | - | SLC28A3 | -
transport of inosine (extracellular to cytosol) | inosine [extracellular] + 2 Na+ [extracellular] => inosine [cytosol] + 2 Na+ [cytosol] | several | - | SLC28A3 | 12856181
Isopentenyl Diphosphate Transport, Endoplasmatic Reticulum | isopentenyl-pPP [endoplasmic reticulum] <=> isopentenyl-pPP [cytosol] | several | - | - | 11111079
transport of isopentenyl-pPP (cytosol to peroxisome) | isopentenyl-pPP [cytosol] <=> isopentenyl-pPP [peroxisome] | several | - | PXMP2 | 19352492
Lactose Transport from Golgi to Extracellular (Via Vesicle) | lactose [Golgi apparatus] => lactose [extracellular] | several | - | - | -
Lysophosphatidylcholine Transport | 2-lysolecithin pool [extracellular] <=> 2-lysolecithin pool [cytosol] | several | - | - | 9430701
Monoacylglycerol 2 Transport | 1-acylglycerol-3P pool [extracellular] <=> 1-acylglycerol-3P pool [cytosol] | several | - | - | 10344773
Sodium Transport (Uniport) | Na+ [extracellular] <=> Na+ [cytosol] | several | - | SCN1A or SCN2A or SCN3A or SCN4A or SCN5A or SCN7A or SCN8A or SCN9A or SCN10A or SCN11A or HCN1 or HCN4 or TPCN1 or TPCN2 or NALCN or (SCNN1A and SCNN1B and SCNN1G) or SCNN1D | 10893432, 11024018, 11034615, 12679487, 12748858, 1372904, 15546855, 2490366, 7537337, 7789985, 8063771, 8559252, 8806637, 9341168, 22573384, 26772908
Sodium/Ammonium Proton Antiporter | Na+ [cytosol] + NH4+ [extracellular] <=> Na+ [extracellular] + NH4+ [cytosol] | several | - | SLC9A3 or SLC9A1 or SLC9A2 | 10444453, 12845533, 2536298, 2581505, 7631746, 8199403, 8595899
Transport of Ammonium ion via Proton Antiport | H+ [extracellular] + NH4+ [cytosol] <=> H+ [cytosol] + NH4+ [extracellular] | several | - | RHAG or RHBG | 10444453, 11024028, 12920597, 1417776, 14966114, 15284342, 8595899
Transport of Ammonium ion, Nuclear | NH4+ [cytosol] <=> NH4+ [nucleus] | several | - | - | -
Transport of Ammonium ion, Peroxisomal | NH4+ [cytosol] <=> NH4+ [peroxisome] | several | - | - | -
Fatty Acid Intracellular Transport | octanoyl-CoA [cytosol] <=> octanoyl-CoA [peroxisome] | several | - | - | -
Oxalate Transport Out of Peroxisome | oxalate [peroxisome] => oxalate [cytosol] | several | - | PXMP2 | 15240345, 19352492
Phosphatidate Scramblase | phosphatidate-LD-TAG pool [cytosol] <=> phosphatidate-LD-TAG pool [endoplasmic reticulum] | several | - | - | 10856717
Phosphatidate Scramblase | phosphatidate-LD-TAG pool [cytosol] <=> phosphatidate-LD-TAG pool [Golgi apparatus] | several | - | - | 10856717
transport of phosphatidate-LD-TAG pool (cytosol to nucleus) | phosphatidate-LD-TAG pool [cytosol] <=> phosphatidate-LD-TAG pool [nucleus] | several | - | - | 29937227, 32530796
Phosphatidylcholine Flippase | ATP [cytosol] + H2O [cytosol] + PC-LD pool [mitochondria] => ADP [cytosol] + H+ [cytosol] + PC-LD pool [cytosol] + Pi [cytosol] | several | 7.6.2.1 | ATP10A | 10856717, 11353404
transport of PC-LD pool (cytosol to extracellular) | ATP [cytosol] + H2O [cytosol] + PC-LD pool [cytosol] => ADP [cytosol] + H+ [cytosol] + PC-LD pool [extracellular] + Pi [cytosol] | several | - | ABCB4 or ABCA1 | 16858612
transport of PC-LD pool (cytosol to Golgi apparatus) | PC-LD pool [cytosol] <=> PC-LD pool [Golgi apparatus] | several | - | - | -
Transport of Phosphatidylcholine | PC-LD pool [cytosol] => PC-LD pool [extracellular] | several | - | - | -
transport of PC-LD pool (cytosol to nucleus) | PC-LD pool [cytosol] <=> PC-LD pool [nucleus] | several | - | - | 29937227, 32530796
Phosphate Transport, Endoplasmic Reticulum | Pi [endoplasmic reticulum] <=> Pi [cytosol] | several | - | SLC37A4 | 11879177
Phosphate Transporter, Peroxisome | Pi [cytosol] <=> Pi [peroxisome] | several | - | PXMP2 | 19352492
Transport of Pristanal, Peroxisomal | 2(S)-pristanal [peroxisome] <=> 2(S)-pristanal [cytosol] | several | - | - | -
Transport of Pristanic Acid, Peroxisomal | (2S)-pristanic acid [peroxisome] <=> (2S)-pristanic acid [cytosol] | several | - | - | -
Transport (ATP-Dependent) into Extracellular Space | ATP [cytosol] + H2O [cytosol] + (2S)-pristanic acid [cytosol] => ADP [cytosol] + H+ [cytosol] + Pi [cytosol] + (2S)-pristanic acid [extracellular] | several | - | - | 9831619, 5555776, 23104810
Pyridoxamine 5'-Phosphate Transport via Diffusion, Mitochondrial | pyridoxamine-phosphate [cytosol] <=> pyridoxamine-phosphate [mitochondria] | several | - | - | 6263901, 7174673
Pyridoxal 5'-Phosphate Transport via Diffusion, Mitochondrial | pyridoxal-phosphate [cytosol] <=> pyridoxal-phosphate [mitochondria] | several | - | - | 6263901, 7174673
13-Cis-Retinoic Acid Transport, Nuclear | 13-cis-retinoate [cytosol] <=> 13-cis-retinoate [nucleus] | several | - | - | 1503811
Fatty Acid Retinol Efflux | retinyl-ester [cytosol] => retinyl-ester [extracellular] | several | - | - | 1503811
Fatty Acid Retinol Efflux (9-Cis) | fatty acid 9-cis-retinol [cytosol] => fatty acid 9-cis-retinol [extracellular] | several | - | - | 1503811
Ser/Thr Transport (from Golgi to Lysosome) | Protein-Linked Serine Or Threonine Residue (O-Glycosylation Site) [Golgi apparatus] <=> Protein-Linked Serine Or Threonine Residue (O-Glycosylation Site) [lysosome] | several | - | - | 10811962, 11161786
Bile Acid Intracellular Transport | taurochenodeoxycholate [extracellular] <=> taurochenodeoxycholate [cytosol] | several | - | - | -
Bile Acid Intracellular Transport | taurochenodeoxycholate [peroxisome] <=> taurochenodeoxycholate [cytosol] | several | - | - | -
Thiamine Triphosphate Transport in via Anion Antiport | 3 H2O [extracellular] + thiamin-PPP [cytosol] => 3 H2O [cytosol] + thiamin-PPP [extracellular] | several | - | SLC19A1 | 10542220, 14770311
Fatty Acid Intracellular Transport | (5Z,8Z,11Z,14Z,17Z)-eicosapentaenoyl-CoA [cytosol] <=> (5Z,8Z,11Z,14Z,17Z)-eicosapentaenoyl-CoA [peroxisome] | several | - | - | -
Lipid, Flip-Flop Intracellular Transport | 5beta-cholestane-3alpha,7alpha-diol [cytosol] <=> 5beta-cholestane-3alpha,7alpha-diol [endoplasmic reticulum] | several | - | - | 12840657
Lipid, Flip-Flop Intracellular Transport | 7alpha,12alpha-dihydroxycholest-4-en-3-one [mitochondria] <=> 7alpha,12alpha-dihydroxycholest-4-en-3-one [endoplasmic reticulum] | several | - | - | 12840657
transport of 7alpha,12alpha-dihydroxycholest-4-en-3-one (endoplasmic reticulum to cytosol) | 7alpha,12alpha-dihydroxycholest-4-en-3-one [endoplasmic reticulum] + ATP [endoplasmic reticulum] + H2O [endoplasmic reticulum] => 7alpha,12alpha-dihydroxycholest-4-en-3-one [cytosol] + ADP [endoplasmic reticulum] + H+ [endoplasmic reticulum] + Pi [endoplasmic reticulum] | several | - | - | 12543708
transport of 7alpha,12alpha-dihydroxycholest-4-en-3-one (cytosol to endoplasmic reticulum) | 7alpha,12alpha-dihydroxycholest-4-en-3-one [cytosol] <=> 7alpha,12alpha-dihydroxycholest-4-en-3-one [endoplasmic reticulum] | several | - | - | 12543708
Transport of 7Alpha, 12Alpha-Dihydroxycholest-4-En-3-One, Active Transport | 7alpha,12alpha-dihydroxycholest-4-en-3-one [cytosol] + ATP [cytosol] + H2O [cytosol] => 7alpha,12alpha-dihydroxycholest-4-en-3-one [extracellular] + ADP [cytosol] + H+ [cytosol] + Pi [cytosol] | several | - | ABCB11 or ABCC3 or ABCC11 | 19498215
Cholesterol Ester Transporter | cholesterol-ester pool [extracellular] <=> cholesterol-ester pool [cytosol] | several | - | - | 12840657
Cholesterol Ester Transporter | Cholesterol Ester [extracellular] <=> Cholesterol Ester [cytosol] | several | - | - | 12840657
24 Trihydroxy Cholesterol Transport | cholest-5-ene-3beta,7alpha,24(S)-triol [endoplasmic reticulum] <=> cholest-5-ene-3beta,7alpha,24(S)-triol [cytosol] | several | - | - | -
24 Trihydroxy Cholesterol Transport | cholest-5-ene-3beta,7alpha,24(S)-triol [cytosol] <=> cholest-5-ene-3beta,7alpha,24(S)-triol [extracellular] | several | - | - | -
25 Trihydroxy Cholesterol Transport | cholest-5-ene-3beta,7alpha,25-triol [endoplasmic reticulum] <=> cholest-5-ene-3beta,7alpha,25-triol [cytosol] | several | - | - | -
25 Trihydroxy Cholesterol Transport | cholest-5-ene-3beta,7alpha,25-triol [cytosol] <=> cholest-5-ene-3beta,7alpha,25-triol [extracellular] | several | - | - | -
27 Trihydroxy Cholesterol Transport | cholest-5-ene-3beta,7alpha,27-triol [endoplasmic reticulum] <=> cholest-5-ene-3beta,7alpha,27-triol [cytosol] | several | - | - | -
27 Trihydroxy Cholesterol Transport | cholest-5-ene-3beta,7alpha,27-triol [cytosol] <=> cholest-5-ene-3beta,7alpha,27-triol [extracellular] | several | - | - | -
Transport Reaction | arachidonate [lysosome] => arachidonate [endoplasmic reticulum] | several | - | - | 11023036, 12739169, 12856180, 12883891, 1554704, 18021224, 4553030, 793184, 8725559, 8781017
Transport Reaction | palmitate [lysosome] => palmitate [endoplasmic reticulum] | several | - | - | 11023036, 12739169, 12856180, 12883891, 1554704, 18021224, 4553030, 793184, 8725559, 8781017
transport of stearidonic acid (lysosome to endoplasmic reticulum) | stearidonic acid [lysosome] => stearidonic acid [endoplasmic reticulum] | several | - | SLC27A5 | 11023036, 12739169, 12856180, 12883891, 1554704, 18021224, 4553030, 793184, 8725559, 8781017
Vesicular Transport | linoleate [lysosome] => linoleate [endoplasmic reticulum] | several | - | - | 11023036, 12739169, 12856180, 12883891, 1554704, 18021224, 4553030, 793184, 8725559, 8781017
Postulated Transport Reaction | lanosterol [endoplasmic reticulum] => lanosterol [peroxisome] | several | - | - | 11023036, 12739169, 12856180, 12883891, 1554704, 18021224, 4553030, 793184, 8725559, 8781017
Postulated Transport Reaction | choloyl-CoA [endoplasmic reticulum] <=> choloyl-CoA [cytosol] | several | - | - | 10884298, 6469982
Postulated Transport Reaction | 3alpha,7alpha-dihydroxy-5beta-cholest-24-enoyl-CoA [mitochondria] <=> 3alpha,7alpha-dihydroxy-5beta-cholest-24-enoyl-CoA [cytosol] | several | - | - | 10884298, 6469982
Vesicular Transport | gamma-linolenate [lysosome] => gamma-linolenate [endoplasmic reticulum] | several | - | - | 11023036, 12739169, 12856180, 12883891, 1554704, 18021224, 4553030, 793184, 8725559, 8781017
Vesicular Transport | oleate [lysosome] => oleate [endoplasmic reticulum] | several | - | - | 11023036, 12739169, 12856180, 12883891, 1554704, 18021224, 4553030, 793184, 8725559, 8781017
Vesicular Transport | palmitolate [lysosome] => palmitolate [endoplasmic reticulum] | several | - | - | 11023036, 12739169, 12856180, 12883891, 1554704, 18021224, 4553030, 793184, 8725559, 8781017
Vesicular Transport | linolenate [lysosome] => linolenate [endoplasmic reticulum] | several | - | - | 11023036, 12739169, 12856180, 12883891, 1554704, 18021224, 4553030, 793184, 8725559, 8781017
Vesicular Transport | dihomo-gamma-linolenate [lysosome] => dihomo-gamma-linolenate [endoplasmic reticulum] | several | - | - | 11023036, 12739169, 12856180, 12883891, 1554704, 18021224, 4553030, 793184, 8725559, 8781017
transport of formaldehyde (extracellular to cytosol) | formaldehyde [extracellular] <=> formaldehyde [cytosol] | several | - | - | -
transport of formaldehyde (cytosol to mitochondria) | formaldehyde [cytosol] <=> formaldehyde [mitochondria] | several | - | - | -
transport of formaldehyde (cytosol to peroxisome) | formaldehyde [cytosol] <=> formaldehyde [peroxisome] | several | - | - | -
transport of formaldehyde (cytosol to lysosome) | formaldehyde [cytosol] <=> formaldehyde [lysosome] | several | - | - | -
Facilitated Diffusion | Pi [cytosol] => Pi [extracellular] | several | - | XPR1 | 10938543, 11493685, 12713833, 12747791, 14640555, 17259996, 17504134, 17826101, 7011879, 7672338
Active Transport | thioredoxin [cytosol] => thioredoxin [mitochondria] | several | - | - | 12930836, 16288981, 911815
Postulated Transport Reaction | palmitoleoyl-CoA [cytosol] <=> palmitoleoyl-CoA [mitochondria] | several | - | - | -
Utilized Transport | GSH [cytosol] => GSH [extracellular] | several | - | - | 15845416
ATP-Binding Cassette (ABC) Tcdb:3.A.1.211.1 | ATP [cytosol] + H2O [cytosol] + Gm4-Pool [cytosol] => ADP [cytosol] + H+ [cytosol] + Pi [cytosol] + Gm4-Pool [extracellular] | several | - | ABCA1 | 16858612
Utilized Transport | gamma-linolenoyl-CoA [cytosol] <=> gamma-linolenoyl-CoA [endoplasmic reticulum] | several | - | - | 10049700, 10574970, 11389679, 11557028, 11564694, 12824232, 12930836, 14574404, 16288981, 911815
Utilized Transport | dihomo-gamma-linolenoyl-CoA [cytosol] <=> dihomo-gamma-linolenoyl-CoA [endoplasmic reticulum] | several | - | - | 10049700, 10574970, 11389679, 11557028, 11564694, 12824232, 12930836, 14574404, 16288981, 911815
Transport of Acetylcarnitine from Peroxisomes to Cytosol | O-acetylcarnitine [peroxisome] <=> O-acetylcarnitine [cytosol] | several | - | SLC25A20 | 10486279, 11257506
O-Acetylcarnintine Transport into Mitochondria via Diffusion | O-acetylcarnitine [cytosol] <=> O-acetylcarnitine [mitochondria] | several | - | SLC25A20 | 14598172, 977593
Transport of O-Acetylcarnitine | Na+ [cytosol] + O-acetylcarnitine [cytosol] <=> Na+ [extracellular] + O-acetylcarnitine [extracellular] | several | - | SLC22A5 | -
Transport of Acetyl Carnitine | O-acetylcarnitine [extracellular] <=> O-acetylcarnitine [cytosol] | several | - | - | -
Transport of Dimethylnonanoylcarnitine from Peroxisomes to Cytosol | 4,8-dimethylnonanoylcarnitine [peroxisome] <=> 4,8-dimethylnonanoylcarnitine [cytosol] | several | - | SLC25A20 | 11001805, 10486279, 11257506
ATP-driven transport of (4Z,7Z,10Z,13Z,16Z)-docosapentaenoyl-CoA (cytosol to peroxisome) | (4Z,7Z,10Z,13Z,16Z)-docosapentaenoyl-CoA [cytosol] + ATP [cytosol] + H2O [cytosol] => (4Z,7Z,10Z,13Z,16Z)-docosapentaenoyl-CoA [peroxisome] + ADP [cytosol] + H+ [cytosol] + Pi [cytosol] | several | - | ABCD1 and ABCD2 | 18854420
Transport of 13-Docosenoylcoa into Peroxisomes | ATP [cytosol] + H2O [cytosol] + 13-docosenoyl-CoA [cytosol] => ADP [cytosol] + H+ [cytosol] + Pi [cytosol] + 13-docosenoyl-CoA [peroxisome] | several | - | ABCD1 and ABCD2 | 18854420
Transport of Behenoylcoa into Peroxisomes | ATP [cytosol] + docosanoyl-CoA [cytosol] + H2O [cytosol] => ADP [cytosol] + docosanoyl-CoA [peroxisome] + H+ [cytosol] + Pi [cytosol] | several | - | ABCD1 and ABCD2 | 18854420
Transport of Nervonylcoa into Peroxisomes | (15Z)-tetracosenoyl-CoA [cytosol] + ATP [cytosol] + H2O [cytosol] => (15Z)-tetracosenoyl-CoA [peroxisome] + ADP [cytosol] + H+ [cytosol] + Pi [cytosol] | several | - | ABCD1 and ABCD2 | 18854420
ATP-driven transport of 3(S)-phytanoyl-CoA as (3S)-phytanic acid (cytosol to peroxisome) | ATP [cytosol] + 2 H2O [cytosol] + 3(S)-phytanoyl-CoA [cytosol] => ADP [cytosol] + CoA [cytosol] + 2 H+ [cytosol] + Pi [cytosol] + (3S)-phytanic acid [peroxisome] | several | - | ABCD3 | 24333844, 33500543
ATP-driven transport of (6Z,9Z,12Z,15Z)-octadecatetraenoyl-CoA (cytosol to peroxisome) | (6Z,9Z,12Z,15Z)-octadecatetraenoyl-CoA [cytosol] + ATP [cytosol] + H2O [cytosol] => (6Z,9Z,12Z,15Z)-octadecatetraenoyl-CoA [peroxisome] + ADP [cytosol] + H+ [cytosol] + Pi [cytosol] | several | - | ABCD1 | 17039367
Transport of Alanylalanine by the Apical Pept1 Amino Acid Transporters | H+ [extracellular] + D-alanyl-D-alanine [extracellular] => H+ [cytosol] + D-alanyl-D-alanine [cytosol] | several | - | SLC15A1 | 7858848, 14965252, 14977407, 10330047
Transport of L-Carnosine by the Apical Pept1 Amino Acid Transporters | carnosine [extracellular] + H+ [extracellular] => carnosine [cytosol] + H+ [cytosol] | several | - | SLC15A1 | 7858848, 14965252, 14977407, 10330047
Transport of Carnosine | carnosine [extracellular] <=> carnosine [cytosol] | several | - | - | -
Transport of L-Carnosine by Hpt3 Or Hpt4 Peptide Transporter | carnosine [lysosome] => carnosine [cytosol] | several | - | SLC15A3 or SLC15A4 | 16289537, 12905028, 17681807
Transport of Glycyl-Glycine by the Apical Pept1 Amino Acid Transporters | Glycyl-Glycine [extracellular] => Glycyl-Glycine [cytosol] | several | - | SLC15A1 | 7858848, 14965252, 14977407, 10330047
Transport of Glycylphenylalanine by the Apical Pept1 Amino Acid Transporters | H+ [extracellular] + Glycyl-Phenylalanine [extracellular] => H+ [cytosol] + Glycyl-Phenylalanine [cytosol] | several | - | SLC15A1 | 7858848, 14965252, 14977407, 10330047
Transport of Glycylsarcosine by the Apical Pept1 Amino Acid Transporters | H+ [extracellular] + Glycylsarcosine [extracellular] => H+ [cytosol] + Glycylsarcosine [cytosol] | several | - | SLC15A1 | 7858848, 14965252, 14977407, 10330047
Transport of L-Histidine by Hpt3 Or Hpt4 Peptide Transporters | H+ [lysosome] + histidine [lysosome] => H+ [cytosol] + histidine [cytosol] | several | - | SLC15A3 or SLC15A4 | 16289537, 12905028, 17681807
Transport of 5-HPETE into the Enterocytes | 2 5(S)-HPETE [cytosol] <=> 2 5(S)-HPETE [endoplasmic reticulum] | several | - | FABP1 | 9555061, 18511927, 9054409, 9082452, 19019918
Transport of Leucylglycine by the Apical Pept1 Amino Acid Transporters | H+ [extracellular] + Leucyl-Glycine [extracellular] => H+ [cytosol] + Leucyl-Glycine [cytosol] | several | - | SLC15A1 | 7858848, 14965252, 14977407, 10330047
Efflux of Alpha-Tocopherol into the Lyphatics in Chylomicrons | alpha-tocopherol [cytosol] + ATP [cytosol] + H2O [cytosol] => ADP [cytosol] + alpha-tocopherol [extracellular] + H+ [cytosol] + Pi [cytosol] | several | - | ABCA1 | 15213020, 17320165
Transport of 3Aib_D into Mitochondria | D-3-amino-isobutanoate [cytosol] <=> D-3-amino-isobutanoate [mitochondria] | several | - | - | -
Diffusion of S-Adenosyl-L-Homocysteine | SAH [mitochondria] <=> SAH [cytosol] | several | - | - | 8283303
Transport of Q10 | ubiquinone [extracellular] <=> ubiquinone [cytosol] | several | - | - | -
Transport of dATP into Mitochondria | dATP [cytosol] => dATP [mitochondria] | several | - | - | 16816105, 17403938
Alkaline Phosphatase (FMN), Extracellular | FMN + H2O => Pi + riboflavin | extracellular | 3.1.3.1 | ALPI or ALPL | -
transport of riboflavin (cytosol to extracellular) | riboflavin [cytosol] <=> riboflavin [extracellular] | several | - | - | -
transport of riboflavin (extracellular to cytosol) | ATP [cytosol] + H2O [cytosol] + riboflavin [extracellular] => ADP [cytosol] + H+ [cytosol] + Pi [cytosol] + riboflavin [cytosol] | several | - | SLC52A3 | -
Secretion of Riboflavin | ATP [cytosol] + H2O [cytosol] + riboflavin [cytosol] => ADP [cytosol] + H+ [cytosol] + Pi [cytosol] + riboflavin [extracellular] | several | - | SLC52A1 or SLC52A2 | 21854757, 20463145, 8504119
K Transport | H+ [cytosol] + K+ [extracellular] <=> H+ [extracellular] + K+ [cytosol] | several | - | - | -
Transport of NAD into Mitochondria | NAD+ [cytosol] <=> NAD+ [mitochondria] | several | - | - | -
(R)-Pantetheine Amidohydrolase | H2O + pantetheine => cysteamine + pantothenate | extracellular | 3.5.1.92 | - | -
Cysteamine:Oxygen Oxidoreductase, Extracellular | cysteamine + O2 => H+ + hypotaurine | extracellular | 1.13.11.19 | - | -
Pantothenate Transport via Sodium Symport | 2 Na+ [extracellular] + pantothenate [extracellular] => 2 Na+ [cytosol] + pantothenate [cytosol] | several | - | SLC5A6 | 10329687, 10334869, 12646417, 15561972, 9516450
Transport of (R)-Pantothenate | pantothenate [extracellular] <=> pantothenate [cytosol] | several | - | - | 21749321
Diphopshate Transporter, Mitochondrial | PPi [cytosol] <=> PPi [mitochondria] | several | - | - | -
Transport of Ubiquinol into Lymph | ubiquinol [cytosol] <=> ubiquinol [extracellular] | several | - | - | 17482886
Secretion of Sulfocysteine into Extracellular Space | S-Sulfo-L-Cysteine [cytosol] <=> S-Sulfo-L-Cysteine [extracellular] | several | - | - | 2621485
Transport of Ubiquinol into Cytosol | ubiquinol [mitochondria] <=> ubiquinol [cytosol] | several | - | - | -
Transport of Ubiquinone into Mitochondria | ubiquinone [cytosol] <=> ubiquinone [mitochondria] | several | - | - | -
Transport of 3- (4-Hydroxyphenyl)Pyruvate | 4-hydroxyphenylpyruvate [extracellular] <=> 4-hydroxyphenylpyruvate [cytosol] | several | - | - | -
transport of 4-hydroxyphenylpyruvate (cytosol to mitochondria) | 4-hydroxyphenylpyruvate [cytosol] + H+ [cytosol] <=> 4-hydroxyphenylpyruvate [mitochondria] + H+ [mitochondria] | several | - | - | -
Transport of 3-Methyl-2-Oxobutanoate | 3-methyl-2-oxobutyrate [extracellular] <=> 3-methyl-2-oxobutyrate [cytosol] | several | - | - | -
transport of 3-methyl-2-oxobutyrate (cytosol to mitochondria) | 3-methyl-2-oxobutyrate [cytosol] <=> 3-methyl-2-oxobutyrate [mitochondria] | several | - | - | -
3-Methyl-2-Oxobutanoate Mitochondrial Transport via Proton Symport | 3-methyl-2-oxobutyrate [cytosol] + H+ [cytosol] => 3-methyl-2-oxobutyrate [mitochondria] + H+ [mitochondria] | several | - | - | 8428987
Transport of 3-Methyl-2-Oxopentanoate | 2-oxo-3-methylvalerate [extracellular] <=> 2-oxo-3-methylvalerate [cytosol] | several | - | - | -
transport of 2-oxo-3-methylvalerate (cytosol to mitochondria) | 2-oxo-3-methylvalerate [cytosol] + H+ [cytosol] => 2-oxo-3-methylvalerate [mitochondria] + H+ [mitochondria] | several | - | - | -
Transport of 4-Methyl-2-Oxopentanoate | 4-methyl-2-oxopentanoate [extracellular] <=> 4-methyl-2-oxopentanoate [cytosol] | several | - | - | -
transport of 4-methyl-2-oxopentanoate (cytosol to mitochondria) | 4-methyl-2-oxopentanoate [cytosol] + H+ [cytosol] => 4-methyl-2-oxopentanoate [mitochondria] + H+ [mitochondria] | several | - | - | -
Transport of 5-S-Methyl-5-Thioadenosine | 5-methylthioadenosine [extracellular] <=> 5-methylthioadenosine [cytosol] | several | - | - | -
Transport of 5-Oxoprolinate | 5-oxoproline [extracellular] + 2 Na+ [extracellular] <=> 5-oxoproline [cytosol] + 2 Na+ [cytosol] | several | - | - | -
Transport of S-Adenosyl-L-Homocysteine | SAH [extracellular] <=> SAH [cytosol] | several | - | - | -
Transport of 5-Amino-1- (5-Phospho-D-Ribosyl)Imidazole-4-Carboxamide | AICAR [extracellular] <=> AICAR [cytosol] | several | - | - | -
Transport of Anthranilate | anthranilate [extracellular] <=> anthranilate [cytosol] | several | - | - | -
Transport of N-Carbamoyl-L-Aspartate | N-carbamoyl-L-aspartate [extracellular] <=> N-carbamoyl-L-aspartate [cytosol] | several | - | - | -
Transport of Glyceraldehyde | glyceraldehyde [extracellular] + Na+ [extracellular] <=> glyceraldehyde [cytosol] + Na+ [cytosol] | several | - | - | -
Transport of 3-Hydroxyanthranilate | 3-hydroxyanthranilate [extracellular] <=> 3-hydroxyanthranilate [cytosol] | several | - | - | -
Transport of 2-Phospho-D-Glycerate | 2-phospho-D-glycerate [extracellular] <=> 2-phospho-D-glycerate [cytosol] | several | - | - | -
Transport of Choline Phosphate | phosphocholine [extracellular] <=> phosphocholine [cytosol] | several | - | - | -
transport of phosphocholine (cytosol to lysosome) | phosphocholine [cytosol] <=> phosphocholine [lysosome] | several | - | - | -
transport of phosphocholine (cytosol to Golgi apparatus) | phosphocholine [cytosol] <=> phosphocholine [Golgi apparatus] | several | - | - | -
Choline Phosphate Intracellular Transport | phosphocholine [cytosol] <=> phosphocholine [nucleus] | several | - | - | -
Transport of Cystine | L-cystathionine [extracellular] <=> L-cystathionine [cytosol] | several | - | - | -
transport of L-cystathionine (cytosol to mitochondria) | L-cystathionine [cytosol] <=> L-cystathionine [mitochondria] | several | - | - | -
Transport of Dihydroxyacetone Phosphate | DHAP [extracellular] <=> DHAP [cytosol] | several | - | - | -
transport of DHAP (cytosol to peroxisome) | DHAP [cytosol] <=> DHAP [peroxisome] | several | - | PXMP2 | 17045662, 19352492
Transport of Dimethylglycine | dimethylglycine [extracellular] <=> dimethylglycine [cytosol] | several | - | - | -
transport of dimethylglycine (cytosol to mitochondria) | dimethylglycine [cytosol] <=> dimethylglycine [mitochondria] | several | - | - | -
Transport of Fumarate | fumarate [extracellular] <=> fumarate [cytosol] | several | - | - | -
transport of fumarate (cytosol to mitochondria) | fumarate [cytosol] + Pi [mitochondria] => fumarate [mitochondria] + Pi [cytosol] | several | - | SLC25A10 | -
Transport of Glycerophosphocholine | sn-glycerol-3-PC [extracellular] <=> sn-glycerol-3-PC [cytosol] | several | - | - | -
Transport of D-Glucuronate | glucuronate [extracellular] <=> glucuronate [cytosol] | several | - | - | -
transport of glucuronate (cytosol to lysosome) | glucuronate [cytosol] + H+ [cytosol] <=> glucuronate [lysosome] + H+ [lysosome] | several | - | SLC17A5 | -

Subsystem: Transport reactions